Regulation of inflammatory response enabled by pglyrp5 Drer
GO-CAM causal activity model. Organism: Danio rerio.
Gene products: pglyrp5

Activities:
1. activity of pglyrp5 [mutant phenotype: PMID 39888929]
   is causally upstream of or within swimming behavior [mutant phenotype: PMID 39888929]
2. activity of pglyrp5 [mutant phenotype: PMID 39888929]
   is causally upstream of or within regulation of inflammatory response [mutant phenotype: PMID 39888929]